# Mirex
KEGG compound C14184

[Properties]
* Formula: C10Cl12
* Exact mass: 539.6262
* Mol weight: 545.52

[Classification]
* Endocrine disrupting compounds > Pesticides and herbicides > Organochlorine pesticides
* Pesticides > Obsolete pesticides > Insecticides > Organochlorine insecticides

[Cross-references]
* CAS: 2385-85-5
* PubChem: 7846994
* ChEBI: 34852
* J-GLOBAL: J8.588J
